Mxd4 (MGI:MGI:104991)
Organism: Mus musculus
Type: Gene Ontology causal activity model

Annotated activities:
- Mxd4 acts causally upstream of or within negative regulation of DNA-templated transcription [genetic interaction: PMID 8521822]
- Mxd4 has protein binding; input Max [physical interaction: PMID 10229200, PMID 8521822]
- Mxd4 has protein binding; input Sin3a [physical interaction: PMID 8521822]
- Mxd4 has protein binding; input Sin3b [physical interaction: PMID 8521822]
Other statements:
- Mxd4 (contributes to DNA binding) [direct assay: PMID 8521822]